Organism: Homo sapiens

Regulation collected from pathway and interaction resources:
- NFAT5 (Nuclear factor of activated T-cells 5) activates [this gene product] [SPIKE; PMID 15522988, 18056707]
- AR (Androgen receptor) induces transcription of [this gene product] [DoRothEA-A, ExTRI, HTRIdb, PAZAR, RegNetwork, TRED, DoRothEA confidence A; PMID 17556390, 19760097, 20610535]
- EGR1 (Early growth response protein 1) induces transcription of [this gene product] [PAZAR, RegNetwork, TRED, TRRUST, DoRothEA confidence A; PMID 12890669]
- FOXP3 (Forkhead box protein P3) regulates transcription of [this gene product] [HTRIdb; PMID 20554955]
- NFE2L2 (Nuclear factor erythroid 2-related factor 2) induces transcription of [this gene product] [ExTRI, GEREDB, KEGG; PMID 15655294]
- NFKB1 (Nuclear factor NF-kappa-B p105 subunit) induces transcription of [this gene product] [RegNetwork, TFactS, TRED, DoRothEA confidence D; PMID 14576180]
- NFKB2 (Nuclear factor NF-kappa-B p100 subunit) induces transcription of [this gene product] [TFactS; PMID 14576180]
- RELA (Transcription factor p65) induces transcription of [this gene product] [RegNetwork, TFactS, TRED, DoRothEA confidence D; PMID 14576180]
- Binding partners, no direction known: HEBP1 [KEGG]; SMAD1 [HPRD, SPIKE; PMID 15231748, 16189514]

Intercellular roles and location: extracellular, intracellular, receptor

Target: AKR1B1
Identifier: P15121
Protein name: Aldo-keto reductase family 1 member B1